LexA regulon
Synechococcus sp. PCC 7002, RegPrecise 3

Biological process: SOS response
Effector: DNA damage
Regulator family: LexA
Regulator locus tag: SYNPCC7002_A1849
Regulog: LexA - Cyanobacteria
Regulator type: Transcription factor
Regulation mode: repressor
Size: 2 genes in 2 operons
Method: comparative genomics reconstruction; positions are relative to the first gene's start codon

Regulated operons:
- recA. Site: AGTACGATTGAACT at -64 (score 4.3). Genes: recA (SYNPCC7002_A0426): Recombinase A.
- ssb. Site: AGAACAGTTGTATG at -25 (score 3.9). Genes: ssb (SYNPCC7002_A0119): single-stranded DNA-binding protein.
